Regulated entity: NUAK2
Type: protein
Organism: Homo sapiens
Identifier: Q9H093
Protein name: NUAK family SNF1-like kinase 2

Curated causal relations that act on it:
- STK11 (Serine/threonine-protein kinase STK11) up-regulates NUAK2 by phosphorylation at Thr208 (HQGKFLQtFCGSPLY).
  Evidence (PMID 14976552; Homo sapiens): A total of 12 human kinases (nuak1, nuak2, brsk1, brsk2, qik, qsk, sik, mark1, mark2, mark3, mark4 and melk) are related to ampk. Here we demonstrate that lkb1 can phosphorylate the t-loop of all the members of this subfamily, apart from melk, increasing their activity >50-fold.